# MAP kinase-activated protein kinase 3 (gene MAPKAPK3, UniProt Q3SYZ2, BMDBP01145)

Organism: Bos taurus
Type: enzyme
EC: 2.7.11.1
General function: Involved in ATP binding
Specific function: Stress-activated serine/threonine-protein kinase involved in cytokines production, endocytosis, cell migration, chromatin remodeling and transcriptional regulation. Following stress, it is phosphorylated and activated by MAP kinase p38-alpha/MAPK14, leading to phosphorylation of substrates. Phosphorylates serine in the peptide sequence, Hyd-X-R-X(2)-S, where Hyd is a large hydrophobic residue. MAPKAPK2 and MAPKAPK3, share the same function and substrate specificity, but MAPKAPK3 kinase activity and level in protein expression are lower compared to MAPKAPK2. Phosphorylates HSP27/HSPB1, KRT18, KRT20, RCSD1, RPS6KA3, TAB3 and TTP/ZFP36. Mediates phosphorylation of HSP27/HSPB1 in response to stress, leading to dissociate HSP27/HSPB1 from large small heat-shock protein (sHsps) oligomers and impair their chaperone activities and ability to protect against oxidative stress effectively. Involved in inflammatory response by regulating tumor necrosis factor (TNF) and IL6 production post-transcriptionally: acts by phosphorylating AU-rich elements (AREs)-binding proteins, such as TTP/ZFP36, leading to regulate the stability and translation of TNF and IL6 mRNAs. Phosphorylation of TTP/ZFP36, a major post-transcriptional regulator of TNF, promotes its binding to 14-3-3 proteins and reduces its ARE mRNA affinity leading to inhibition of dependent degradation of ARE-containing transcript. Involved in toll-like receptor signaling pathway (TLR) in dendritic cells: required for acute TLR-induced macropinocytosis by phosphorylating and activating RPS6KA3. Also acts as a modulator of Polycomb-mediated repression (By similarity).

## Associated metabolites
ADP